Transcription factor: RHOXF1 (Rhox homeobox family member 1)
Species: Homo sapiens
Database: CollecTRI
Content: signed transcription factor to target gene interactions collected from curated and text-mined resources

Activated targets (1):
- BCL2 (BCL2 apoptosis regulator): ExTRI, SIGNOR; PMID 23317270
